Causal activity model. Organism: Mus musculus.

1. activity of Spata2 [PMID 29025062]
   is causally upstream of or within spermatogenesis [PMID 29025062]

2. activity of Spata2 [PMID 29025062]
   is causally upstream of or within seminiferous tubule development [PMID 29025062]
Other statements:
- Spata2 (located in cytoplasm (part of Sertoli cell; part of seminiferous tubule epithelium)) [PMID 29025062]
- Wt1 (located in nucleus (part of Sertoli cell)) [PMID 29025062]

Gene products: Spata2, Wt1

Model: PMID:29025062_LN_enabled by Spata2 Mmus